Pathway figure: STING‐induced noncanonical autophagy and lysosome biogenesis
Paper: Breaking barriers: The cGAS‐STING pathway as a novel frontier in cancer immunotherapy. Yuheng Yan, et al. Cancer Commun (Lond). 2025 Nov;45(11). PMC12629869, F5
Possible Homo sapiens genes, matched automatically to the figure's text: CGAS, ATG5, ATG16L1, TFEB, TFE3, MITF, GABARAP, TBK1, IRF3

Caption: STING‐induced noncanonical autophagy and lysosome biogenesis. The cGAS‐STING‐mediated noncanonical autophagy involves regulators, including WIPI2, ATG5, V‐ATPase, and ATG16L1, which induce LC3 lipidation. STING also inhibits canonical autophagy through competing with PI3P for binding to WIPI2. STING has recently been shown to function as a proton channel. The increased proton flux and pH in the Golgi apparatus and acidic vesicles, followed by STING activation, are essential for LC3 lipidation. Also, the lipidation of the GABARAPs abrogates the inhibition of mTORC2 on the transcriptional activity of TFEB, TFE3, and MITF, thus promoting lysosomal biogenesis. The non‐canonical autophagy and lysosome biogenesis are essential for cell survival and host defense and considered the primordial function of the cGAS‐STING pathway, prior to the emergence of STING‐NF‐κB/IRF3‐IFN‐dependent functions in antimicrobial defense and immune surveillance (recently adapted functions). ATG16L1, autophagy‐related protein 16‐like 1; ATG5, autophagy related 5; cGAMP, 2’3’‐cyclic GMP‐AMP; cGAS, cyclic GMP‐AMP synthase; GABARAP, gamma‐aminobutyric acid receptor‐associated protein; IFNs, interferons; IRF3, interferon regulatory factor 3; LC3, light chain 3; MITF, microphthalmia‐associated transcription factor; mTORC2, mechanistic target of rapamycin complex 2; NF‐κB, nuclear transcription factor‐kappa B; PI3P, phosphatidylinositol 3‐phosphate; STING, stimulator of interferon gene; TBK1, TANK‐binding kinase 1; TFEB, transcription factor EB; WIPI2, WD repeat domain, phosphoinositide‐interacting protein 2
